zfyve9a (ZFIN:ZDB-GENE-070705-182)
Organism: Danio rerio
Type: Gene Ontology causal activity model

Annotated activities:
- zfyve9a acts causally upstream of or within hepatocyte proliferation [PMID 24307302]
- zfyve9a acts causally upstream of or within generation of neurons [PMID 25706234]
- zfyve9a acts causally upstream of or within liver development [PMID 24307302]
Other statements:
- zfyve9a (located in endosome) [PMID 25706234]